Caption: Diagram of metabolic pathways and relevant control mechanisms. 1—Glucose consumption, 2—Pentose phosphate pathway, 3—Rate-limiting step in glycolysis, 4—AcetylCoA to malonylCoA flux (de novo fatty acid synthesis), 5—Fatty acid diversion into peroxisomal fatty acid oxidation, 6—Shortened fatty acids enter mitochondria for further β-oxidation, 7—Citrate shuttle.
Paper: Survival Pathways of HIF-Deficient Tumour Cells: TCA Inhibition, Peroxisomal Fatty Acid Oxidation Activation and an AMPK-PGC-1α Hypoxia Sensor. Monika A. Golinska, et al. Cells. 2022 Nov;11(22):3595. PMC9688062, F1
Pathway figure: Survival Pathways of HIF-Deficient Tumour Cells: TCA Inhibition, Peroxisomal Fatty Acid Oxidation Activation and an AMPK-PGC-1A Hypoxia Sensor
